C-C motif chemokine 25
KEGG ortholog K13072
Symbol: CCL25

[Pathways]
Cytokine-cytokine receptor interaction (map04060)
Viral protein interaction with cytokine and cytokine receptor (map04061)
Chemokine signaling pathway (map04062)
Intestinal immune network for IgA production (map04672)

[Functional classification]
KEGG Orthology (KO) > Brite Hierarchies > Protein families: signaling and cellular processes > Cytokines and neuropeptides
Cytokines and neuropeptides > Cytokines > Chemokines

[Genes in model organisms]
Homo sapiens (human): CCL25
Mus musculus (house mouse): Ccl25
Rattus norvegicus (rat): Ccl25
Danio rerio (zebrafish): ccl25a, ccl25b

[References]
Vicari AP et al. TECK: a novel CC chemokine specifically expressed by thymic dendritic cells and potentially involved in T cell development. Immunity 7:291-301 (1997) PMID:9285413
